EC 1.14.13.226: acetone monooxygenase (methyl acetate-forming)

Reaction catalysed:
- acetone + NADPH + O2 + H(+) = methyl acetate + NADP(+) + H2O
Comments:
- The enzyme, characterized from the bacterium Gordonia sp. TY-5, is a Baeyer-Villiger type monooxygenase and participates in a propane utilization pathway.
Class: Oxidoreductases (EC 1.-.-.-) > Acting on paired donors, with incorporation or reduction of molecular oxygen. The oxygen incorporated need not be derived from O2 (EC 1.14.-.-) > With NADH or NADPH as one donor, and incorporation of one atom of oxygen (EC 1.14.13.-)
Rhea reactions: acetone + NADPH + O2 + H(+) = methyl acetate + NADP(+) + H2O (RHEA:49988)
Cofactors recorded on its proteins: FAD (1)

Swiss-Prot proteins (1 in 1 organisms):
- Gordonia sp. (strain TY-5): acmA (A1IHE6)
